Activation of the integrated stress response via activation of EIF2AK2/PKR in response to double-stranded RNA binding (Human).
Organism: Homo sapiens
Type: Gene Ontology causal activity model
Gene products: EIF2AK2, EIF2S1

Steps, upstream to downstream:
1. double-stranded RNA immune receptor activity, enabled by EIF2AK2 [PMID 9736623]
   occurs in: cytosol [PMID 26705305]
   part of: PKR/eIFalpha signaling [PMID 29395325]
   directly positively regulates (+) step 2 (EIF2AK2 eukaryotic translation initiation factor 2alpha kinase activity) [PMID 9736623]
2. eukaryotic translation initiation factor 2alpha kinase activity, enabled by EIF2AK2 [PMID 29395325]
   input: EIF2S1 [PMID 29395325]
   occurs in: cytosol [PMID 26705305]
   part of: PKR/eIFalpha signaling [PMID 29395325]
   directly negatively regulates (-) step 4 (EIF2S1 cap-dependent translation initiation factor activity) [PMID 29395325]
   directly positively regulates (+) step 3 (EIF2S1 IRES-mediated translation initiation factor activity) [PMID 29395325]
3. IRES-mediated translation initiation factor activity, enabled by EIF2S1 [PMID 16289705]
   occurs in: cytosol [GO_REF:0000024]
   part of: translational initiation (part of PKR/eIFalpha signaling) [PMID 16289705]
4. cap-dependent translation initiation factor activity, enabled by EIF2S1 [PMID 16289705]
   occurs in: cytosol [GO_REF:0000024]
   part of: translational initiation [PMID 16289705]